Glycan: Escherichia coli O20ab O-antigen
KEGG glycan G12962
Also called: (Gal)1 (Ribf)1 (*)2

[Properties]
- Composition: (Gal)1 (Ribf)1 (*)2

[Classification]
- O-antigens > Escherichia

[Cross-references]
- GlyTouCan: G71407UU
- JCGGDB: JCGG-STR024445
